# Triosephosphate isomerase (gene TPIA, UniProt Q9ZMN8, HMDBP13284); also called TIM, TPI, Triose-phosphate isomerase

Organism: Helicobacter pylori J99
EC: 5.3.1.1
Specific function: Involved in the gluconeogenesis. Catalyzes stereospecifically the conversion of dihydroxyacetone phosphate (DHAP) to D-glyceraldehyde-3-phosphate (G3P).
Domains: TIM (PF00121)

## Reactions
Glyceraldehyde 3-phosphate = Dihydroxyacetone phosphate (experimental data; R01015)

## Pathways
Biosynthesis of amino acids (map01230); Biosynthesis of secondary metabolites (map01110); Carbon metabolism (map01200); Fructose and mannose metabolism (map00051); gluconeogenesis; glycolysis; Glycolysis / Gluconeogenesis (map00010); Microbial metabolism in diverse environments (map01120)

## Gene Ontology
Biological process: gluconeogenesis; glycolysis
Cellular component: cytoplasm
Molecular function: triose-phosphate isomerase activity

## References
PMID 9923682